Protein arginine N-methyltransferase 5 (gene PRMT5, UniProt A7YW45, BMDBP00411)

Organism: Bos taurus
Type: enzyme
EC: 2.1.1.320
General function: Involved in histone-arginine N-methyltransferase activity
Specific function: Arginine methyltransferase that can both catalyze the formation of omega-N monomethylarginine (MMA) and symmetrical dimethylarginine (sDMA), with a preference for the formation of MMA. Specifically mediates the symmetrical dimethylation of arginine residues in the small nuclear ribonucleoproteins Sm D1 (SNRPD1) and Sm D3 (SNRPD3); such methylation being required for the assembly and biogenesis of snRNP core particles. Methylates SUPT5H and may regulate its transcriptional elongation properties (By similarity). Mono- and dimethylates arginine residues of myelin basic protein (MBP) in vitro. May play a role in cytokine-activated transduction pathways. Negatively regulates cyclin E1 promoter activity and cellular proliferation. Methylates histone H2A and H4 'Arg-3' during germ cell development. Methylates histone H3 'Arg-8', which may repress transcription. Methylates the Piwi proteins (PIWIL1, PIWIL2 and PIWIL4), methylation of Piwi proteins being required for the interaction with Tudor domain-containing proteins and subsequent localization to the meiotic nuage (By similarity). Methylates RPS10. Attenuates EGF signaling through the MAPK1/MAPK3 pathway acting at 2 levels. First, monomethylates EGFR; this enhances EGFR 'Tyr-1197' phosphorylation and PTPN6 recruitment, eventually leading to reduced SOS1 phosphorylation. Second, methylates RAF1 and probably BRAF, hence destabilizing these 2 signaling proteins and reducing their catalytic activity. Required for induction of E-selectin and VCAM-1, on the endothelial cells surface at sites of inflammation. Methylates HOXA9. Methylates and regulates SRGAP2 which is involved in cell migration and differentiation (By similarity). Acts as a transcriptional corepressor in CRY1-mediated repression of the core circadian component PER1 by regulating the H4R3 dimethylation at the PER1 promoter (By similarity). Methylates GM130/GOLGA2, regulating Golgi ribbon formation. Methylates H4R3 in genes involved in glioblastomagenesis in a CHTOP- and/or TET1-dependent manner. Symmetrically methylates POLR2A, a modification that allows the recruitment to POLR2A of proteins including SMN1/SMN2 and SETX. This is required for resolving RNA-DNA hybrids created by RNA polymerase II, that form R-loop in transcription terminal regions, an important step in proper transcription termination. Along with LYAR, binds the promoter of gamma-globin HBG1/HBG2 and represses its expression. Symmetrically methylates NCL (By similarity).

Associated metabolites:
S-Adenosylhomocysteine; S-Adenosylmethionine